# Transaldolase (gene TALDO1, UniProt Q2TBL6, BMDBP00103)

Organism: Bos taurus
Type: enzyme
EC: 2.2.1.2
General function: Carbohydrate transport and metabolism
Specific function: Transaldolase is important for the balance of metabolites in the pentose-phosphate pathway.

## Pathways
Carbohydrate degradation; D-glyceraldehyde 3-phosphate and beta-D-fructose 6-phosphate from D-ribose 5-phosphate and D-xylulose 5-phosphate (non-oxidative stage): step 2/3; Pentose Phosphate Pathway (SMP0087246); Warburg Effect (SMP0087270)

## Associated metabolites
Fructose 6-phosphate; D-Sedoheptulose 7-phosphate; D-Erythrose 4-phosphate